tributyltin
Xenopus laevis, Comparative Toxicogenomics Database, MeSH C011559

Interactions in context:
- tributyltin inhibits the reaction [[6-fluorotestosterone co-treated with Norgestrel] binds to and results in increased activity of AR.L protein] (PMID 33049310)
- tributyltin binds to and results in decreased activity of ESR1.L protein (PMID 33049310)
- tributyltin binds to and results in increased activity of ESR2.L protein (PMID 33049310)
